C1y-C1y:N5y+*-*+O1a:C1y+O2x-C1y+O2x
KEGG reaction class RC00485 (atom-type changes at the reaction centre, the different atoms and the matched atoms)

Substrate-product pairs:
NAD+ / ADP-ribose
D-Ribose 5-phosphate / Nicotinamide D-ribonucleotide
D-Ribose 5-phosphate / Pyrimidine 5'-nucleotide
D-Ribose / Nicotinamide-beta-riboside
D-Ribose / Pyrimidine nucleoside
D-Ribose / Nicotinate D-ribonucleoside

Reactions:
NAD+ + H2O <=> Nicotinamide + ADP-ribose (R00102)
Nicotinamide D-ribonucleotide + H2O <=> Nicotinamide + D-Ribose 5-phosphate (R01270)
Nicotinamide-beta-riboside + H2O <=> Nicotinamide + D-Ribose (R01273)
Pyrimidine 5'-nucleotide + H2O <=> Pyrimidine + D-Ribose 5-phosphate + H+ (R02171)
Pyrimidine nucleoside + H2O <=> Pyrimidine + D-Ribose + H+ (R02172)
Nicotinate D-ribonucleoside + H2O <=> Nicotinate + D-Ribose (R10046)

Pathways:
Nicotinate and nicotinamide metabolism (rn00760)

Orthologs:
uridine nucleosidase [EC:3.2.2.3] (K01240)
ADP-ribosyl cyclase 1 [EC:3.2.2.6 2.4.99.20] (K01242)
ADP-ribosyl cyclase 2 [EC:3.2.2.6 2.4.99.20] (K18152)
NAD+ glycohydrolase [EC:3.2.2.5] (K18153)
ADP-ribosyltransferase 2 / NAD+ glycohydrolase [EC:2.4.2.31 3.2.2.5] (K19980)
NAD(+) hydrolase SARM1 [EC:3.2.2.6] (K27536)
NAD(P)(+) glycohydrolase toxin Tse6 [EC:3.2.2.5] (K28299)
